A KEGG ortholog group

Functional classification:
  KEGG Orthology (KO) > Brite Hierarchies > Protein families: signaling and cellular processes > Transporters
  Transporters > ABC transporters, prokaryotic type > ABC-2 type and other transporters > Linearmycin/streptolysin S transporer

This ortholog is linearmycin/streptolysin S transport system ATP-binding protein.
KEGG ortholog K25144
Symbol: lnrL, sagG

Genes in model organisms:
  Bacillus subtilis subsp. subtilis 168: yfiL

Cross-references:
  COG: COG1131
  TC: 3.A.1.105

References:
  Stubbendieck RM and Straight PD. Linearmycins Activate a Two-Component Signaling System Involved in Bacterial Competition and Biofilm Morphology. J Bacteriol 199:e00186-17 (2017) doi:10.1128/JB.00186-17
  Yamamoto H et al. The Bacillus subtilis chromosome region near 78 degrees contains the genes encoding a new two-component system, three ABC transporters and a lipase. Gene 181:147-51 (1996) PMID:8973323
  Datta V et al. Mutational analysis of the group A streptococcal operon encoding streptolysin S and its virulence role in invasive infection. Mol Microbiol 56:681-95 (2005) doi:10.1111/j.1365-2958.2005.04583.x
